uncharacterized protein
KEGG ortholog K06973

Genes in model organisms:
Bacillus subtilis subsp. subtilis 168: yugP
